Equation: (S)-ureidoglycolate + NAD(+) = N-carbamoyl-2-oxoglycine + NADH + H(+)
Left side:
- (S)-ureidoglycolate [(−)-ureidoglycolate]: CHEBI:57296; formula C3H5N2O4, charge -1; SMILES NC(=O)N[C@@H](O)C(=O)[O-]
- NAD(+) [NAD(1−)]: CHEBI:57540; formula C21H26N7O14P2, charge -1; SMILES NC(=O)c1ccc[n+]([C@@H]2O[C@H](COP(=O)([O-])OP(=O)([O-])OC[C@H]3O[C@@H](n4cnc5c(N)ncnc54)[C@H](O)[C@@H]3O)[C@@H](O)[C@H]2O)c1
Right side:
- N-carbamoyl-2-oxoglycine [oxalurate]: CHEBI:57824; formula C3H3N2O4, charge -1; SMILES NC(=O)NC(=O)C(=O)[O-]
- NADH [NADH(2−)]: CHEBI:57945; formula C21H27N7O14P2, charge -2; SMILES NC(=O)C1=CN([C@@H]2O[C@H](COP(=O)([O-])OP(=O)([O-])OC[C@H]3O[C@@H](n4cnc5c(N)ncnc54)[C@H](O)[C@@H]3O)[C@@H](O)[C@H]2O)C=CC1
- H(+) [hydron]: CHEBI:15378; formula H, charge 1; SMILES [H+]
Reaction SMILES (left to right): NC(=O)N[C@@H](O)C(=O)[O-].NC(=O)C1=CC=C[N+]([C@@H]2O[C@H](COP(=O)([O-])OP(=O)([O-])OC[C@H]3O[C@@H](N4C=NC5=C4N=CN=C5N)[C@H](O)[C@@H]3O)[C@@H](O)[C@H]2O)=C1>>NC(=O)NC(=O)C(=O)[O-].NC(=O)C1=CN([C@@H]2O[C@H](COP(=O)([O-])OP(=O)([O-])OC[C@H]3O[C@@H](N4C=NC5=C4N=CN=C5N)[C@H](O)[C@@H]3O)[C@@H](O)[C@H]2O)C=CC1.[H+]
Status: approved, chemically balanced.

Enzymes curated in Swiss-Prot (2 proteins, 2 organisms):
- Escherichia coli (strain K12): allD (P77555; experimental; PMID:23284870)
- Escherichia coli O157:H7: allD (P58408; by similarity)

Literature: PMID:4399430, PMID:23284870

Enzyme classification: EC 1.1.1.154, ureidoglycolate dehydrogenase [NAD(P)(+)]; EC 1.1.1.350, ureidoglycolate dehydrogenase (NAD(+))
Cross-references: EcoCyc R165-RXN; MetaCyc R165-RXN; EcoCyc RXN0-7024; MetaCyc RXN0-7024; KEGG R02935
Rhea entry RHEA:15329.
